Caption: Androgen/AR signaling pathway. A, androgen; AR, androgen receptor; HSP, heat shock protein; ARE, androgen response element; Co-R, co-repressor; Co-A, co-activator.
Paper: Roles of Key Epigenetic Regulators in the Gene Transcription and Progression of Prostate Cancer. Tanggang Deng, et al. Front Mol Biosci. 2021;8:743376. PMC8714908, F1
Pathway figure: Key Epigenetic Regulators in the Gene Transcription and Progression of Prostate Cancer
